Pathway: IMP biosynthesis via de novo pathway
Organism: Prochlorococcus marinus (strain MIT 9215)

Class: Purine metabolism

Sub-pathway: 5-amino-1-(5-phospho-D-ribosyl)imidazole from N(2)-formyl-N(1)-(5-phospho-D-ribosyl)glycinamide
Step 1 of 2: Phosphoribosylformylglycinamidine synthase subunit PurL, gene purL (P9215_00021), UniProt A8G1Z0, EC 6.3.5.3
  N(2)-formyl-N(1)-(5-phospho-beta-D-ribosyl)glycinamide + L-glutamine + ATP + H2O = 2-formamido-N(1)-(5-O-phospho-beta-D-ribosyl)acetamidine + L-glutamate + ADP + phosphate + H(+) [RHEA:17129]
  Location: Cytoplasm
  Function: Part of the phosphoribosylformylglycinamidine synthase complex involved in the purines biosynthetic pathway. Catalyzes the ATP-dependent conversion of formylglycinamide ribonucleotide (FGAR) and glutamine to yield formylglycinamidine ribonucleotide (FGAM) and glutamate. The FGAM synthase complex is composed of three subunits. PurQ produces an ammonia molecule by converting glutamine to glutamate. PurL transfers the ammonia molecule to FGAR to form FGAM in an ATP-dependent manner. PurS interacts with PurQ and PurL and is thought to assist in the transfer of the ammonia molecule from PurQ to PurL.
  Evidence for the pathway: by sequence model
Step 2 of 2: Phosphoribosylformylglycinamidine cyclo-ligase, gene purM (P9215_18621), UniProt A8G794, EC 6.3.3.1
  2-formamido-N(1)-(5-O-phospho-beta-D-ribosyl)acetamidine + ATP = 5-amino-1-(5-phospho-beta-D-ribosyl)imidazole + ADP + phosphate + H(+) [RHEA:23032]
  Location: Cytoplasm
  Evidence for the pathway: by sequence model

Sub-pathway: 5-formamido-1-(5-phospho-D-ribosyl)imidazole-4-carboxamide from 5-amino-1-(5-phospho-D-ribosyl)imidazole-4-carboxamide (10-formyl THF route)
Step 1 of 1: Bifunctional purine biosynthesis protein PurH, gene purH (P9215_02901), UniProt A8G2S6, EC 2.1.2.3, 3.5.4.10
  (6R)-10-formyltetrahydrofolate + 5-amino-1-(5-phospho-beta-D-ribosyl)imidazole-4-carboxamide = 5-formamido-1-(5-phospho-D-ribosyl)imidazole-4-carboxamide + (6S)-5,6,7,8-tetrahydrofolate [RHEA:22192]
  IMP + H2O = 5-formamido-1-(5-phospho-D-ribosyl)imidazole-4-carboxamide [RHEA:18445]
  Evidence for the pathway: by sequence model

Sub-pathway: IMP from 5-formamido-1-(5-phospho-D-ribosyl)imidazole-4-carboxamide
Step 1 of 1: Bifunctional purine biosynthesis protein PurH, gene purH (P9215_02901), UniProt A8G2S6, EC 2.1.2.3, 3.5.4.10
  (6R)-10-formyltetrahydrofolate + 5-amino-1-(5-phospho-beta-D-ribosyl)imidazole-4-carboxamide = 5-formamido-1-(5-phospho-D-ribosyl)imidazole-4-carboxamide + (6S)-5,6,7,8-tetrahydrofolate [RHEA:22192]
  IMP + H2O = 5-formamido-1-(5-phospho-D-ribosyl)imidazole-4-carboxamide [RHEA:18445]
  Evidence for the pathway: by sequence model
